A lipid-related gene of Homo sapiens (LIPID MAPS Proteome Database).

EC Number: 3.1.1.13
Summary: This gene encodes lipase A, the lysosomal acid lipase (also known as cholesterol ester hydrolase). This enzyme functions in the lysosome to catalyze the hydrolysis of cholesteryl esters and triglycerides. Mutations in this gene can result in Wolman disease and cholesteryl ester storage disease. Alternatively spliced transcript variants have been found for this gene. [provided by RefSeq, Jan 2014]
Catalytic Activity: A steryl ester + H(2)O = a sterol + a fatty acid.
Disease: Cholesteryl ester storage disease (CESD) [MIM
Disease: Wolman disease (WOD) [MIM
Function: Crucial for the intracellular hydrolysis of cholesteryl esters and triglycerides that have been internalized via receptor- mediated endocytosis of lipoprotein particles. Important in mediating the effect of LDL (low density lipoprotein) uptake on suppression of hydroxymethylglutaryl-CoA reductase and activation of endogenous cellular cholesteryl ester formation.
Similarity: Belongs to the AB hydrolase superfamily. Lipase family.
Subcellular Location: Lysosome.
KEGG pathways: Lysosome; Steroid biosynthesis
GO function: lipase activity (IDA); sterol esterase activity (IDA)
GO process: cell morphogenesis (IEA); cell proliferation (IEA); cytokine production (IEA); homeostasis of number of cells within a tissue (IEA); inflammatory response (IEA); lipid catabolic process (IEA); lung development (IEA); tissue remodeling (IEA)
GO component: extracellular vesicular exosome (IDA); lysosome (TAS)
Domains: Alpha/Beta hydrolase fold; Alpha/beta hydrolase fold-1; Lipase, eukaryotic; Partial AB-hydrolase lipase domain

Together, these records describe LIPA, lipase A, lysosomal acid, cholesterol esterase (Homo sapiens).